KLRC1: pathway-derived functional interactions
Reactome functional interaction network. Organism: Homo sapiens.

- KLRC1 acts on [activation] PTPN11.
- KLRC1 is functionally linked, without direction, to [same complex, shared input] B2M, HLA-A, HLA-E, KLRD1.
- KLRC1 is functionally linked, without direction, to [same complex] KLRC3, KLRC4, NKG2C.